Increase, myosin light chain phosphorylation leads to Increase, vascular smooth muscle contraction
Key event relationship 1443, AOP-Wiki
Upstream event: Increase, myosin light chain phosphorylation
Downstream event: Increase, vascular smooth muscle contraction

Part of:
- Network of SSRIs (selective serotonin reuptake inhibitors) (AOP 214)
- SSRI (Selective serotonin reuptake inhibitor) to hypertension (AOP 226)